Smallbone2013 - E.coli metabolic model with modular rate law (BioModels BIOMD0000000470): Reactions with no subsystem (part 2 of 2)
Organism: Escherichia coli
376 reactions.

167. 3-hydroxyacyl-CoA dehydratase (3-hydroxyhexanoyl-CoA), EC 4.2.1.17
   (S)-3-Hydroxyhexanoyl-CoA ⇌ trans-Hex-2-enoyl-CoA  (cell)

168. acyl-CoA dehydrogenase (hexanoyl-CoA), EC 1.3.99.3
   FADH2 + trans-Hex-2-enoyl-CoA ⇌ FAD + Hexanoyl-CoA (n-C6:0CoA)  (cell)

169. acetyl-CoA C-acyltransferase (hexanoyl-CoA) (r), EC 2.3.1.16
   Acetyl-CoA + Hexanoyl-CoA (n-C6:0CoA) ⇌ 3-Oxooctanoyl-CoA + CoA  (cell)

170. 3-hydroxyacyl-CoA dehydrogenase (3-oxooctanoyl-CoA), EC 1.1.1.35
   3-Oxooctanoyl-CoA + NADH ⇌ (S)-3-Hydroxyoctanoyl-CoA + NAD+  (cell)

171. 3-hydroxyacyl-CoA dehydratase (3-hydroxyoctanoyl-CoA), EC 4.2.1.17
   (S)-3-Hydroxyoctanoyl-CoA ⇌ trans-Oct-2-enoyl-CoA  (cell)

172. acyl-CoA dehydrogenase (octanoyl-CoA), EC 1.3.99.3
   FADH2 + trans-Oct-2-enoyl-CoA ⇌ FAD + Octanoyl-CoA (n-C8:0CoA)  (cell)

173. acetyl-CoA C-acyltransferase (octanoyl-CoA) (r), EC 2.3.1.16
   Acetyl-CoA + Octanoyl-CoA (n-C8:0CoA) ⇌ 3-Oxodecanoyl-CoA + CoA  (cell)

174. 3-hydroxyacyl-CoA dehydrogenase (3-oxodecanoyl-CoA), EC 1.1.1.35
   3-Oxodecanoyl-CoA + NADH ⇌ (S)-3-Hydroxydecanoyl-CoA + NAD+  (cell)

175. 3-hydroxyacyl-CoA dehydratase (3-hydroxydecanoyl-CoA), EC 4.2.1.17
   (S)-3-Hydroxydecanoyl-CoA ⇌ trans-Dec-2-enoyl-CoA  (cell)

176. acyl-CoA dehydrogenase (decanoyl-CoA), EC 1.3.99.3
   trans-Dec-2-enoyl-CoA + FADH2 ⇌ Decanoyl-CoA (n-C10:0CoA) + FAD  (cell)

177. acetyl-CoA C-acyltransferase (decanoyl-CoA) (r), EC 2.3.1.16
   Acetyl-CoA + Decanoyl-CoA (n-C10:0CoA) ⇌ 3-Oxododecanoyl-CoA + CoA  (cell)

178. 3-hydroxyacyl-CoA dehydrogenase (3-oxododecanoyl-CoA), EC 1.1.1.35
   3-Oxododecanoyl-CoA + NADH ⇌ (S)-3-Hydroxydodecanoyl-CoA + NAD+  (cell)

179. 3-hydroxyacyl-CoA dehydratase (3-hydroxydodecanoyl-CoA), EC 4.2.1.17
   (S)-3-Hydroxydodecanoyl-CoA ⇌ trans-Dodec-2-enoyl-CoA  (cell)

180. acyl-CoA dehydrogenase (dodecanoyl-CoA), EC 1.3.99.3
   trans-Dodec-2-enoyl-CoA + FADH2 ⇌ Dodecanoyl-CoA (n-C12:0CoA) + FAD  (cell)

181. acetyl-CoA C-acyltransferase (dodecanoyl-CoA) (r), EC 2.3.1.16
   Acetyl-CoA + Dodecanoyl-CoA (n-C12:0CoA) ⇌ 3-Oxotetradecanoyl-CoA + CoA  (cell)

182. 3-hydroxyacyl-CoA dehydrogenase (3-oxotetradecanoyl-CoA), EC 1.1.1.35
   3-Oxotetradecanoyl-CoA + NADH ⇌ (S)-3-Hydroxytetradecanoyl-CoA + NAD+  (cell)

183. 3-hydroxyacyl-CoA dehydratase (3-hydroxytetradecanoyl-CoA), EC 4.2.1.17
   (S)-3-Hydroxytetradecanoyl-CoA ⇌ trans-Tetradec-2-enoyl-CoA  (cell)

184. acyl-CoA dehydrogenase (tetradecanoyl-CoA), EC 1.3.99.3
   FADH2 + trans-Tetradec-2-enoyl-CoA ⇌ FAD + Tetradecanoyl-CoA (n-C14:0CoA)  (cell)

185. acetyl-CoA C-acyltransferase (tetradecanoyl-CoA) (r), EC 2.3.1.16
   Acetyl-CoA + Tetradecanoyl-CoA (n-C14:0CoA) ⇌ 3-Oxohexadecanoyl-CoA + CoA  (cell)

186. 3-hydroxyacyl-CoA dehydrogenase (3-oxohexadecanoyl-CoA), EC 1.1.1.35
   3-Oxohexadecanoyl-CoA + NADH ⇌ (S)-3-Hydroxyhexadecanoyl-CoA + NAD+  (cell)

187. 3-hydroxyacyl-CoA dehydratase (3-hydroxyhexadecanoyl-CoA), EC 4.2.1.17
   (S)-3-Hydroxyhexadecanoyl-CoA ⇌ trans-Hexadec-2-enoyl-CoA  (cell)

188. 3-cis-2-trans-enoyl-CoA isomerase, EC 5.3.3.8
   trans-Hexadec-2-enoyl-CoA ⇌ Hexadecenoyl-CoA (n-C16:1CoA)  (cell)

189. fatty-acid-CoA thioesterase (hexadecenoate)
   Hexadecenoyl-CoA (n-C16:1CoA) ⇌ CoA + Hexadecenoate (n-C16:1)  (cell)

190. acyl-CoA dehydrogenase (hexadecanoyl-CoA), EC 1.3.99.3
   FADH2 + trans-Hexadec-2-enoyl-CoA ⇌ FAD + Palmitoyl-CoA (n-C16:0CoA)  (cell)

191. fatty-acid-CoA thioesterase (hexadecanoate)
   Palmitoyl-CoA (n-C16:0CoA) ⇌ CoA + Hexadecanoate (n-C16:0)  (cell)

192. fatty-acid-CoA thioesterase (dodecanoate)
   Dodecanoyl-CoA (n-C12:0CoA) ⇌ CoA + Dodecanoate (n-C12:0)  (cell)

193. acetyl-CoA carboxylase, EC 6.4.1.2
   Acetyl-CoA + ATP + Bicarbonate ⇌ ADP + Malonyl-CoA + Phosphate  (cell)

194. Malonyl-CoA methyltransferase
   S-Adenosyl-L-methionine + Malonyl-CoA ⇌ S-Adenosyl-L-homocysteine + malonyl-CoA methyl ester  (cell)

195. uroporphyrinogen methyltransferase, EC 2.1.1.107
   2 S-Adenosyl-L-methionine + Uroporphyrinogen III ⇌ 2 S-Adenosyl-L-homocysteine + dihydrosirohydrochlorin  (cell)

196. sirohydrochlorin dehydrogenase (NAD)
   dihydrosirohydrochlorin + NAD+ ⇌ NADH + sirohydrochlorin  (cell)

197. sirohydrochlorin ferrochelatase
   Fe2+ + sirohydrochlorin ⇌ Siroheme  (cell)

198. citrate synthase
   Acetyl-CoA + Oxaloacetate ⇌ Citrate + CoA  (cell)

199. aconitase (half-reaction A, Citrate hydro-lyase), EC 4.2.1.3
   Citrate ⇌ cis-Aconitate  (cell)

200. aconitase (half-reaction B, Isocitrate hydro-lyase), EC 4.2.1.3
   cis-Aconitate ⇌ Isocitrate  (cell)

201. glucosamine-1-phosphate N-acetyltransferase, EC 2.3.1.157
   Acetyl-CoA + D-Glucosamine 1-phosphate ⇌ N-Acetyl-D-glucosamine 1-phosphate + CoA  (cell)

202. UDP-N-acetylglucosamine diphosphorylase, EC 2.7.7.23
   N-Acetyl-D-glucosamine 1-phosphate + UTP ⇌ Diphosphate + UDP-N-acetyl-D-glucosamine  (cell)

203. UDP-N-acetylglucosamine 1-carboxyvinyltransferase, EC 2.5.1.7
   Phosphoenolpyruvate + UDP-N-acetyl-D-glucosamine ⇌ Phosphate + UDP-N-acetyl-3-O-(1-carboxyvinyl)-D-glucosamine  (cell)

204. UDP-N-acetylenolpyruvoylglucosamine reductase, EC 1.1.1.158
   NADPH + UDP-N-acetyl-3-O-(1-carboxyvinyl)-D-glucosamine ⇌ NADP+ + UDP-N-acetylmuramate  (cell)

205. UDP-N-acetylmuramoyl-L-alanine synthetase, EC 6.3.2.8
   L-Alanine + ATP + UDP-N-acetylmuramate ⇌ ADP + Phosphate + UDP-N-acetylmuramoyl-L-alanine  (cell)

206. UDP-N-acetylmuramoyl-L-alanyl-D-glutamate synthetase, EC 6.3.2.9
   ATP + D-Glutamate + UDP-N-acetylmuramoyl-L-alanine ⇌ ADP + Phosphate + UDP-N-acetylmuramoyl-L-alanyl-D-glutamate  (cell)

207. UDP-N-acetylmuramoyl-L-alanyl-D-glutamyl-meso-2,6-diaminopimelate synthetase, EC 6.3.2.13
   meso-2,6-Diaminoheptanedioate + ATP + UDP-N-acetylmuramoyl-L-alanyl-D-glutamate ⇌ ADP + Phosphate + UDP-N-acetylmuramoyl-L-alanyl-D-gamma-glutamyl-meso-2,6-diaminopimelate  (cell)

208. glycine C-acetyltransferase, EC 2.3.1.29
   L-2-Amino-3-oxobutanoate + CoA ⇌ Acetyl-CoA + Glycine  (cell)

209. N-acetylglutamate synthase, EC 2.3.1.1
   Acetyl-CoA + L-Glutamate ⇌ N-Acetyl-L-glutamate + CoA  (cell)

210. acetylglutamate kinase, EC 2.7.2.8
   N-Acetyl-L-glutamate + ATP ⇌ N-Acetyl-L-glutamyl 5-phosphate + ADP  (cell)

211. N-acetyl-g-glutamyl-phosphate reductase, EC 1.2.1.38
   N-Acetyl-L-glutamyl 5-phosphate + NADPH ⇌ N-Acetyl-L-glutamate 5-semialdehyde + NADP+ + Phosphate  (cell)

212. pyruvate dehydrogenase
   CoA + NAD+ + Pyruvate ⇌ Acetyl-CoA + CO2 + NADH  (cell)

213. pyruvate formate lyase
   CoA + Pyruvate ⇌ Acetyl-CoA + Formate  (cell)

214. serine O-acetyltransferase, EC 2.3.1.30
   Acetyl-CoA + L-Serine ⇌ O-Acetyl-L-serine + CoA  (cell)

215. cysteine synthase
   O-Acetyl-L-serine + Hydrogen sulfide ⇌ Acetate + L-Cysteine  (cell)

216. acetylornithine deacetylase, EC 3.5.1.16
   N2-Acetyl-L-ornithine ⇌ Acetate + Ornithine  (cell)

217. ornithine carbamoyltransferase, EC 2.1.3.3
   Carbamoyl phosphate + Ornithine ⇌ L-Citrulline + Phosphate  (cell)

218. argininosuccinate synthase, EC 6.3.4.5
   L-Aspartate + ATP + L-Citrulline ⇌ AMP + N(omega)-(L-Arginino)succinate + Diphosphate  (cell)

219. argininosuccinate lyase, EC 4.3.2.1
   N(omega)-(L-Arginino)succinate ⇌ L-Arginine + Fumarate  (cell)

220. adenylosuccinate lyase, EC 4.3.2.2
   (S)-2-[5-Amino-1-(5-phospho-D-ribosyl)imidazole-4-carboxamido]succinate ⇌ 5-Amino-1-(5-Phospho-D-ribosyl)imidazole-4-carboxamide + Fumarate  (cell)

221. Imidazole-glycerol-3-phosphate synthase
   L-Glutamine + 5-[(5-phospho-1-deoxyribulos-1-ylamino)methylideneamino]-1-(5-phosphoribosyl)imidazole-4-carboxamide ⇌ 5-Amino-1-(5-Phospho-D-ribosyl)imidazole-4-carboxamide + D-erythro-1-(Imidazol-4-yl)glycerol 3-phosphate + L-Glutamate  (cell)

222. imidazoleglycerol-phosphate dehydratase, EC 4.2.1.19
   D-erythro-1-(Imidazol-4-yl)glycerol 3-phosphate ⇌ 3-(Imidazol-4-yl)-2-oxopropyl phosphate  (cell)

223. CTP synthase (glutamine), EC 6.3.4.2
   ATP + L-Glutamine + UTP ⇌ ADP + CTP + L-Glutamate + Phosphate  (cell)

224. nucleoside-diphosphate kinase (ATP:CDP), EC 2.7.4.6
   ATP + CDP ⇌ ADP + CTP  (cell)

225. ribonucleoside-triphosphate reductase (CTP) (flavodoxin)
   CTP + 2 Flavodoxin reduced ⇌ dCTP + 2 flavodoxin semi oxidized  (cell)

226. ribonucleoside-triphosphate reductase (ATP) (flavodoxin)
   ATP + 2 Flavodoxin reduced ⇌ dATP + 2 flavodoxin semi oxidized  (cell)

227. ribonucleoside-triphosphate reductase (GTP) (flavodoxin)
   2 Flavodoxin reduced + GTP ⇌ dGTP + 2 flavodoxin semi oxidized  (cell)

228. ribonucleoside-triphosphate reductase (UTP) (flavodoxin)
   2 Flavodoxin reduced + UTP ⇌ dUTP + 2 flavodoxin semi oxidized  (cell)

229. dUTP diphosphatase, EC 3.6.1.23
   dUTP ⇌ dUMP + Diphosphate  (cell)

230. thymidylate synthase, EC 2.1.1.45
   dUMP + 5,10-Methylenetetrahydrofolate ⇌ 7,8-Dihydrofolate + dTMP  (cell)

231. dTMP kinase, EC 2.7.4.9
   ATP + dTMP ⇌ ADP + dTDP  (cell)

232. nucleoside-diphosphate kinase (ATP:dTDP), EC 2.7.4.6
   ATP + dTDP ⇌ ADP + dTTP  (cell)

233. glutamate 5-kinase, EC 2.7.2.11
   ATP + L-Glutamate ⇌ ADP + L-Glutamate 5-phosphate  (cell)

234. glutamate-5-semialdehyde dehydrogenase, EC 1.2.1.41
   L-Glutamate 5-phosphate + NADPH ⇌ L-Glutamate 5-semialdehyde + NADP+ + Phosphate  (cell)

235. L-glutamate 5-semialdehyde dehydratase (spontaneous)
   L-Glutamate 5-semialdehyde ⇌ 1-Pyrroline-5-carboxylate  (cell)

236. pyrroline-5-carboxylate reductase, EC 1.5.1.2
   1-Pyrroline-5-carboxylate + NADPH ⇌ NADP+ + L-Proline  (cell)

237. glutamate racemase, EC 5.1.1.3
   L-Glutamate ⇌ D-Glutamate  (cell)

238. glutamine phosphoribosyldiphosphate amidotransferase, EC 2.4.2.14
   L-Glutamine + 5-Phospho-alpha-D-ribose 1-diphosphate ⇌ L-Glutamate + Diphosphate + 5-Phospho-beta-D-ribosylamine  (cell)

239. phosphoribosylglycinamide synthase, EC 6.3.4.13
   ATP + Glycine + 5-Phospho-beta-D-ribosylamine ⇌ ADP + N1-(5-Phospho-D-ribosyl)glycinamide + Phosphate  (cell)

240. GAR transformylase-T
   ATP + Formate + N1-(5-Phospho-D-ribosyl)glycinamide ⇌ ADP + N2-Formyl-N1-(5-phospho-D-ribosyl)glycinamide + Phosphate  (cell)

241. phosphoribosylformylglycinamidine synthase, EC 6.3.5.3
   ATP + N2-Formyl-N1-(5-phospho-D-ribosyl)glycinamide + L-Glutamine ⇌ ADP + 2-(Formamido)-N1-(5-phospho-D-ribosyl)acetamidine + L-Glutamate + Phosphate  (cell)

242. phosphoribosylaminoimidazole synthase, EC 6.3.3.1
   ATP + 2-(Formamido)-N1-(5-phospho-D-ribosyl)acetamidine ⇌ ADP + 5-amino-1-(5-phospho-D-ribosyl)imidazole + Phosphate  (cell)

243. 4-amino-2-methyl-5-phosphomethylpyrimidine synthetase
   5-amino-1-(5-phospho-D-ribosyl)imidazole + NAD+ ⇌ 4-Amino-2-methyl-5-phosphomethylpyrimidine + 2 Formate + NADH  (cell)

244. phosphomethylpyrimidine kinase, EC 2.7.4.7
   4-Amino-2-methyl-5-phosphomethylpyrimidine + ATP ⇌ 2-Methyl-4-amino-5-hydroxymethylpyrimidine diphosphate + ADP  (cell)

245. 3,4-Dihydroxy-2-butanone-4-phosphate synthase
   D-Ribulose 5-phosphate ⇌ 3,4-dihydroxy-2-butanone 4-phosphate + Formate  (cell)

246. riboflavin synthase, EC 2.5.1.9
   4-(1-D-Ribitylamino)-5-aminouracil + 3,4-dihydroxy-2-butanone 4-phosphate ⇌ 6,7-Dimethyl-8-(1-D-ribityl)lumazine + Phosphate  (cell)

247. riboflavin synthase, EC 2.5.1.9
   2 6,7-Dimethyl-8-(1-D-ribityl)lumazine ⇌ 4-(1-D-Ribitylamino)-5-aminouracil + Riboflavin  (cell)

248. pyrimidine phosphatase
   5-Amino-6-(5'-phosphoribitylamino)uracil ⇌ 4-(1-D-Ribitylamino)-5-aminouracil + Phosphate  (cell)

249. riboflavin kinase, EC 2.7.1.26
   ATP + Riboflavin ⇌ ADP + FMN  (cell)

250. FMN adenylyltransferase, EC 2.7.7.2
   ATP + FMN ⇌ FAD + Diphosphate  (cell)

251. GTP cyclohydrolase I, EC 3.5.4.16
   GTP ⇌ 2-Amino-4-hydroxy-6-(erythro-1,2,3-trihydroxypropyl)dihydropteridine triphosphate + Formate  (cell)

252. Dihydroneopterin triphosphate pyrophosphatase
   2-Amino-4-hydroxy-6-(erythro-1,2,3-trihydroxypropyl)dihydropteridine triphosphate ⇌ Dihydroneopterin monophosphate + Diphosphate  (cell)

253. Dihydroneopterin monophosphate dephosphorylase
   Dihydroneopterin monophosphate ⇌ Dihydroneopterin + Phosphate  (cell)

254. dihydroneopterin aldolase reversible, EC 4.1.2.25
   Dihydroneopterin ⇌ 6-hydroxymethyl dihydropterin + Glycolaldehyde  (cell)

255. 6-hydroxymethyl-dihydropterin pyrophosphokinase, EC 2.7.6.3
   6-hydroxymethyl dihydropterin + ATP ⇌ 6-hydroxymethyl-dihydropterin pyrophosphate + AMP  (cell)

256. Glycolaldehyde dehydrogenase, EC 1.2.1.21
   Glycolaldehyde + NAD+ ⇌ Glycolate + NADH  (cell)

257. GTP cyclohydrolase II (25drapp)
   GTP ⇌ 2,5-Diamino-6-(ribosylamino)-4-(3H)-pyrimidinone 5'-phosphate + Formate + Diphosphate  (cell)

258. diaminohydroxyphosphoribosylaminopryrimidine deaminase (25drapp), EC 3.5.4.26
   2,5-Diamino-6-(ribosylamino)-4-(3H)-pyrimidinone 5'-phosphate ⇌ 5-Amino-6-(5'-phosphoribosylamino)uracil + Ammonium  (cell)

259. 5-amino-6-(5-phosphoribosylamino)uracil reductase, EC 1.1.1.193
   5-Amino-6-(5'-phosphoribosylamino)uracil + NADPH ⇌ 5-Amino-6-(5'-phosphoribitylamino)uracil + NADP+  (cell)

260. phosphoribosylaminoimidazole carboxylase
   5-amino-1-(5-phospho-D-ribosyl)imidazole + ATP + Bicarbonate ⇌ 5-phosphoribosyl-5-carboxyaminoimidazole + ADP + Phosphate  (cell)

261. phosphoribosylaminoimidazole carboxylase (mutase rxn)
   5-phosphoribosyl-5-carboxyaminoimidazole ⇌ 5-amino-1-(5-phospho-D-ribosyl)imidazole-4-carboxylate  (cell)

262. phosphoribosylaminoimidazolesuccinocarboxamide synthase, EC 6.3.2.6
   5-amino-1-(5-phospho-D-ribosyl)imidazole-4-carboxylate + L-Aspartate + ATP ⇌ (S)-2-[5-Amino-1-(5-phospho-D-ribosyl)imidazole-4-carboxamido]succinate + ADP + Phosphate  (cell)

263. glutamine synthetase, EC 6.3.1.2
   ATP + L-Glutamate + Ammonium ⇌ ADP + L-Glutamine + Phosphate  (cell)

264. glutamine-fructose-6-phosphate transaminase, EC 2.6.1.16
   D-Fructose 6-phosphate + L-Glutamine ⇌ D-Glucosamine 6-phosphate + L-Glutamate  (cell)

265. phosphoglucosamine mutase, EC 5.4.2.10
   D-Glucosamine 6-phosphate ⇌ D-Glucosamine 1-phosphate  (cell)

266. Glutamyl-tRNA synthetase, EC 6.1.1.17
   ATP + L-Glutamate + tRNA (Glu) ⇌ AMP + L-Glutamyl-tRNA(Glu) + Diphosphate  (cell)

267. glutamyl-tRNA reductase
   L-Glutamyl-tRNA(Glu) + NADPH ⇌ L-Glutamate 1-semialdehyde + NADP+ + tRNA (Glu)  (cell)

268. glutamate-1-semialdehyde aminotransferase, EC 5.4.3.8
   L-Glutamate 1-semialdehyde ⇌ 5-Amino-4-oxopentanoate  (cell)

269. porphobilinogen synthase, EC 4.2.1.24
   2 5-Amino-4-oxopentanoate ⇌ Porphobilinogen  (cell)

270. hydroxymethylbilane synthase, EC 4.3.1.8
   4 Porphobilinogen ⇌ Hydroxymethylbilane + 4 Ammonium  (cell)

271. uroporphyrinogen-III synthase, EC 4.2.1.75
   Hydroxymethylbilane ⇌ Uroporphyrinogen III  (cell)

272. uroporphyrinogen decarboxylase (uroporphyrinogen III), EC 4.1.1.37
   Uroporphyrinogen III ⇌ 4 CO2 + Coproporphyrinogen III  (cell)

273. coproporphyrinogen oxidase (O2 required), EC 1.3.3.3
   Coproporphyrinogen III + O2 ⇌ 2 CO2 + Protoporphyrinogen IX  (cell)

274. protoporphyrinogen oxidase (aerobic), EC 1.3.3.4
   1.5 O2 + Protoporphyrinogen IX ⇌ Protoporphyrin  (cell)

275. Ferrochelatase, EC 4.99.1.1
   Fe2+ + Protoporphyrin ⇌ Protoheme  (cell)

276. GMP synthase, EC 6.3.5.2
   ATP + L-Glutamine + Xanthosine 5'-phosphate ⇌ AMP + L-Glutamate + GMP + Diphosphate  (cell)

277. guanylate kinase (GMP:ATP), EC 2.7.4.8
   ATP + GMP ⇌ ADP + GDP  (cell)

278. adenylsuccinate lyase, EC 4.3.2.2
   N6-(1,2-Dicarboxyethyl)-AMP ⇌ AMP + Fumarate  (cell)

279. fumarase, EC 4.2.1.2
   Fumarate ⇌ L-Malate  (cell)

280. malate dehydrogenase, EC 1.1.1.37
   L-Malate + NAD+ ⇌ NADH + Oxaloacetate  (cell)

281. malate oxidase, EC 1.1.3.3
   Hydrogen peroxide + Oxaloacetate ⇌ L-Malate + O2  (cell)

282. phosphoenolpyruvate carboxylase, EC 4.1.1.31
   CO2 + Phosphoenolpyruvate ⇌ Oxaloacetate + Phosphate  (cell)

283. O-succinylhomoserine lyase (L-cysteine), EC 4.2.99.9
   L-Cysteine + O-Succinyl-L-homoserine ⇌ L-Cystathionine + Succinate  (cell)

284. succinyl-CoA synthetase (ADP-forming), EC 6.2.1.5
   ATP + CoA + Succinate ⇌ ADP + Phosphate + Succinyl-CoA  (cell)

285. homoserine O-succinyltransferase, EC 2.3.1.46
   L-Homoserine + Succinyl-CoA ⇌ CoA + O-Succinyl-L-homoserine  (cell)

286. tetrahydrodipicolinate succinylase, EC 2.3.1.117
   Succinyl-CoA + 2,3,4,5-Tetrahydrodipicolinate ⇌ CoA + N-Succinyl-2-L-amino-6-oxoheptanedioate  (cell)

287. succinyl-diaminopimelate desuccinylase, EC 3.5.1.18
   N-Succinyl-LL-2,6-diaminoheptanedioate ⇌ LL-2,6-Diaminoheptanedioate + Succinate  (cell)

288. diaminopimelate epimerase, EC 5.1.1.7
   LL-2,6-Diaminoheptanedioate ⇌ meso-2,6-Diaminoheptanedioate  (cell)

289. diaminopimelate decarboxylase, EC 4.1.1.20
   meso-2,6-Diaminoheptanedioate ⇌ CO2 + L-Lysine  (cell)

290. Threonine aldolase, EC 4.1.2.5
   L-Threonine ⇌ Acetaldehyde + Glycine  (cell)

291. ISC [4Fe-4S] Reduction
   FADH2 + IscU with two bound [2Fe-2S] clusters ⇌ FAD + IscU with bound [4Fe-4S] cluster  (cell)

292. ISC [4Fe-4S] Transfer
   IscU with bound [4Fe-4S] cluster ⇌ [4Fe-4S] iron-sulfur cluster + IscU scaffold protein  (cell)

293. ISC [2Fe-2S] Transfer
   IscU with bound [2Fe-2S] cluster ⇌ [2Fe-2S] iron-sulfur cluster + IscU scaffold protein  (cell)

294. methionine adenosyltransferase, EC 2.5.1.6
   ATP + L-Methionine ⇌ S-Adenosyl-L-methionine + Phosphate + Diphosphate  (cell)

295. Pyridoxine 5'-phosphate synthase
   1-deoxy-D-xylulose 5-phosphate + NAD+ + O-Phospho-4-hydroxy-L-threonine ⇌ CO2 + NADH + Pyridoxine 5'-phosphate + Phosphate  (cell)

296. pyridoxine 5'-phosphate oxidase (anaerboic
   NAD+ + Pyridoxine 5'-phosphate ⇌ NADH + Pyridoxal 5'-phosphate  (cell)

297. histidinol-phosphatase, EC 3.1.3.15
   L-Histidinol phosphate ⇌ L-Histidinol + Phosphate  (cell)

298. histidinol dehydrogenase, EC 1.1.1.23
   L-Histidinol + 2 NAD+ ⇌ L-Histidine + 2 NADH  (cell)

299. phospho-L-serine phosphatase (periplasmic)
   O-Phospho-L-serine ⇌ Phosphate + L-Serine  (cell)

300. phosphoglycerate mutase, EC 5.4.2.1
   3-Phospho-D-glycerate ⇌ D-Glycerate 2-phosphate  (cell)

301. transaldolase, EC 2.2.1.2
   D-Erythrose 4-phosphate + D-Fructose 6-phosphate ⇌ Glyceraldehyde 3-phosphate + Sedoheptulose 7-phosphate  (cell)

302. transketolase, EC 2.2.1.1
   Glyceraldehyde 3-phosphate + Sedoheptulose 7-phosphate ⇌ alpha-D-Ribose 5-phosphate + D-Xylulose 5-phosphate  (cell)

303. phosphopentomutase, EC 5.4.2.7
   alpha-D-Ribose 5-phosphate ⇌ alpha-D-Ribose 1-phosphate  (cell)

304. phosphoribosylpyrophosphate synthetase, EC 2.7.6.1
   ATP + alpha-D-Ribose 5-phosphate ⇌ AMP + 5-Phospho-alpha-D-ribose 1-diphosphate  (cell)

305. ATP phosphoribosyltransferase, EC 2.4.2.17
   ATP + 5-Phospho-alpha-D-ribose 1-diphosphate ⇌ Diphosphate + 1-(5-Phosphoribosyl)-ATP  (cell)

306. phosphoribosyl-ATP pyrophosphatase, EC 3.6.1.31
   1-(5-Phosphoribosyl)-ATP ⇌ Diphosphate + 1-(5-Phosphoribosyl)-AMP  (cell)

307. phosphoribosyl-AMP cyclohydrolase, EC 3.5.4.19
   1-(5-Phosphoribosyl)-AMP ⇌ 1-(5-Phosphoribosyl)-5-[(5-phosphoribosylamino)methylideneamino]imidazole-4-carboxamide  (cell)

308. 1-(5-phosphoribosyl)-5-[(5-phosphoribosylamino)methylideneamino)imidazole-4-carboxamide isomerase, EC 5.3.1.16
   1-(5-Phosphoribosyl)-5-[(5-phosphoribosylamino)methylideneamino]imidazole-4-carboxamide ⇌ 5-[(5-phospho-1-deoxyribulos-1-ylamino)methylideneamino]-1-(5-phosphoribosyl)imidazole-4-carboxamide  (cell)

309. nicotinate-nucleotide diphosphorylase (carboxylating), EC 2.4.2.19
   5-Phospho-alpha-D-ribose 1-diphosphate + Quinolinate ⇌ CO2 + Nicotinate D-ribonucleotide + Diphosphate  (cell)

310. nicotinate-nucleotide adenylyltransferase, EC 2.7.7.18
   ATP + Nicotinate D-ribonucleotide ⇌ Deamino-NAD+ + Diphosphate  (cell)

311. NAD synthase (nh3), EC 6.3.1.5
   ATP + Deamino-NAD+ + Ammonium ⇌ AMP + NAD+ + Diphosphate  (cell)

312. orotate phosphoribosyltransferase, EC 2.4.2.10
   Orotate + 5-Phospho-alpha-D-ribose 1-diphosphate ⇌ Orotidine 5'-phosphate + Diphosphate  (cell)

313. ribose-5-phosphate isomerase, EC 5.3.1.6
   D-Ribulose 5-phosphate ⇌ alpha-D-Ribose 5-phosphate  (cell)

314. ribulose 5-phosphate 3-epimerase, EC 5.1.3.1
   D-Xylulose 5-phosphate ⇌ D-Ribulose 5-phosphate  (cell)

315. arabinose-5-phosphate isomerase, EC 5.3.1.13
   D-Ribulose 5-phosphate ⇌ D-Arabinose 5-phosphate  (cell)

316. transketolase, EC 2.2.1.1
   D-Fructose 6-phosphate + Glyceraldehyde 3-phosphate ⇌ D-Erythrose 4-phosphate + D-Xylulose 5-phosphate  (cell)

317. Erythrose 4-phosphate dehydrogenase
   D-Erythrose 4-phosphate + NAD+ ⇌ 4-Phospho-D-erythronate + NADH  (cell)

318. Erythronate 4-phosphate (4per) dehydrogenase
   4-Phospho-D-erythronate + NAD+ ⇌ NADH + 2-Oxo-3-hydroxy-4-phosphobutanoate  (cell)

319. triose-phosphate isomerase, EC 5.3.1.1
   Glyceraldehyde 3-phosphate ⇌ Dihydroxyacetone phosphate  (cell)

320. glycerol-3-phosphate dehydrogenase (NADP), EC 1.1.1.94
   Dihydroxyacetone phosphate + NADPH ⇌ Glycerol 3-phosphate + NADP+  (cell)

321. quinolinate synthase
   Dihydroxyacetone phosphate + Iminoaspartate ⇌ Phosphate + Quinolinate  (cell)

322. 2-aceto-2-hydroxybutanoate synthase
   2-Oxobutanoate + Pyruvate ⇌ (S)-2-Aceto-2-hydroxybutanoate + CO2  (cell)

323. ketol-acid reductoisomerase (2-Acetolactate), EC 1.1.1.86
   (S)-2-Aceto-2-hydroxybutanoate + NADPH ⇌ (R)-2,3-Dihydroxy-3-methylpentanoate + NADP+  (cell)

324. Dihydroxy-acid dehydratase (2,3-dihydroxy-3-methylpentanoate)
   (R)-2,3-Dihydroxy-3-methylpentanoate ⇌ (S)-3-Methyl-2-oxopentanoate  (cell)

325. acetolactate synthase, EC 4.1.3.18
   2 Pyruvate ⇌ (S)-2-Acetolactate + CO2  (cell)

326. ketol-acid reductoisomerase (2,3-dihydroxy-3-methylbutanoate), EC 1.1.1.86
   (S)-2-Acetolactate + NADPH ⇌ (R)-2,3-Dihydroxy-3-methylbutanoate + NADP+  (cell)

327. dihydroxy-acid dehydratase (2,3-dihydroxy-3-methylbutanoate), EC 4.2.1.9
   (R)-2,3-Dihydroxy-3-methylbutanoate ⇌ 3-Methyl-2-oxobutanoate  (cell)

328. Chorismate pyruvate lyase
   chorismate ⇌ 4-Hydroxybenzoate + Pyruvate  (cell)

329. dihydrodipicolinate synthase, EC 4.2.1.52
   L-Aspartate 4-semialdehyde + Pyruvate ⇌ 2,3-Dihydrodipicolinate  (cell)

330. dihydrodipicolinate reductase (NADPH), EC 1.3.1.26
   2,3-Dihydrodipicolinate + NADPH ⇌ NADP+ + 2,3,4,5-Tetrahydrodipicolinate  (cell)

331. Tryptophanase (L-tryptophan), EC 4.1.99.1
   Indole + Ammonium + Pyruvate ⇌ L-Tryptophan  (cell)

332. D-glucose transport via PEP:Pyr PTS (periplasm)
   Phosphoenolpyruvate + D-Glucose ⇌ D-Glucose 6-phosphate + Pyruvate  (cell)

333. glucose 6-phosphate dehydrogenase, EC 1.1.1.49
   D-Glucose 6-phosphate + NADP+ ⇌ 6-phospho-D-glucono-1,5-lactone + NADPH  (cell)

334. 6-phosphogluconolactonase, EC 3.1.1.31
   6-phospho-D-glucono-1,5-lactone ⇌ 6-Phospho-D-gluconate  (cell)

335. 6-phosphogluconate dehydratase, EC 4.2.1.12
   6-Phospho-D-gluconate ⇌ 2-Dehydro-3-deoxy-D-gluconate 6-phosphate  (cell)

336. glucose-6-phosphate isomerase, EC 5.3.1.9
   D-Glucose 6-phosphate ⇌ D-Fructose 6-phosphate  (cell)

337. hexokinase (D-fructose:ATP), EC 2.7.1.1
   ATP + D-Fructose ⇌ ADP + D-Fructose 6-phosphate  (cell)

338. Fructose transport via PEP:Pyr PTS (f6p generating) (periplasm)
   Phosphoenolpyruvate + D-Fructose ⇌ D-Fructose 6-phosphate + Pyruvate  (cell)

339. hexokinase (D-glucose:ATP), EC 2.7.1.1
   ATP + D-Glucose ⇌ ADP + D-Glucose 6-phosphate  (cell)

340. adenylosuccinate synthase, EC 6.3.4.4
   L-Aspartate + GTP + IMP ⇌ N6-(1,2-Dicarboxyethyl)-AMP + GDP + Phosphate  (cell)

341. asparagine synthetase, EC 6.3.1.1
   L-Aspartate + ATP + Ammonium ⇌ AMP + L-Asparagine + Diphosphate  (cell)

342. aspartate 1-decarboxylase, EC 4.1.1.11
   L-Aspartate ⇌ beta-Alanine + CO2  (cell)

343. aspartate kinase, EC 2.7.2.4
   L-Aspartate + ATP ⇌ 4-Phospho-L-aspartate + ADP  (cell)

344. aspartate-semialdehyde dehydrogenase, EC 1.2.1.11
   4-Phospho-L-aspartate + NADPH ⇌ L-Aspartate 4-semialdehyde + NADP+ + Phosphate  (cell)

345. homoserine dehydrogenase (NADPH), EC 1.1.1.3
   L-Aspartate 4-semialdehyde + NADPH ⇌ L-Homoserine + NADP+  (cell)

346. homoserine kinase, EC 2.7.1.39
   ATP + L-Homoserine ⇌ ADP + O-Phospho-L-homoserine  (cell)

347. threonine synthase, EC 4.2.3.1
   O-Phospho-L-homoserine ⇌ Phosphate + L-Threonine  (cell)

348. L-threonine deaminase, EC 4.3.1.19
   L-Threonine ⇌ 2-Oxobutanoate + Ammonium  (cell)

349. L-threonine dehydrogenase, EC 1.1.1.103
   NAD+ + L-Threonine ⇌ L-2-Amino-3-oxobutanoate + NADH  (cell)

350. L-aspartate oxidase
   L-Aspartate + O2 ⇌ Hydrogen peroxide + Iminoaspartate  (cell)

351. methylenetetrahydrofolate dehydrogenase (NADP), EC 1.5.1.5
   5,10-Methylenetetrahydrofolate + NADP+ ⇌ 5,10-Methenyltetrahydrofolate + NADPH  (cell)

352. IMP cyclohydrolase, EC 3.5.4.10
   5-Formamido-1-(5-phospho-D-ribosyl)imidazole-4-carboxamide ⇌ IMP  (cell)

353. IMP dehydrogenase, EC 1.1.1.205
   IMP + NAD+ ⇌ NADH + Xanthosine 5'-phosphate  (cell)

354. chorismate mutase, EC 5.4.99.5
   chorismate ⇌ Prephenate  (cell)

355. prephenate dehydratase, EC 4.2.1.51
   Prephenate ⇌ CO2 + Phenylpyruvate  (cell)

356. prephenate dehydrogenase, EC 1.3.1.12
   NAD+ + Prephenate ⇌ 3-(4-Hydroxyphenyl)pyruvate + CO2 + NADH  (cell)

357. cytochrome oxidase bd (menaquinol-8: 2 protons) (periplasm)
   Menaquinol 8 + 0.5 O2 ⇌ Menaquinone 8  (cell)

358. cyclic pyranopterin monophosphate synthase
   GTP ⇌ cyclic pyranopterin monophosphate + Diphosphate  (cell)

359. cytidylate kinase (CMP), EC 2.7.4.14
   ATP + CMP ⇌ ADP + CDP  (cell)

360. FAD reductase
   FAD + NADH ⇌ FADH2 + NAD+  (cell)

361. HCO3 equilibration reaction, EC 4.2.1.1
   CO2 ⇌ Bicarbonate  (cell)

362. NAD kinase, EC 2.7.1.23
   ATP + NAD+ ⇌ ADP + NADP+  (cell)

363. nucleoside-diphosphate kinase (ATP:GDP), EC 2.7.4.6
   ATP + GDP ⇌ ADP + GTP  (cell)

364. nucleoside-diphosphate kinase (ATP:UDP), EC 2.7.4.6
   ATP + UDP ⇌ ADP + UTP  (cell)

365. nucleoside-triphosphatase (ATP), EC 3.6.1.15
   ATP ⇌ ADP + Phosphate  (cell)

366. polyphosphate kinase, EC 2.7.4.1
   ADP + Diphosphate ⇌ ATP + Phosphate  (cell)

367. Sulfate adenyltransferase
   ATP + GTP + Sulfate ⇌ Adenosine 5'-phosphosulfate + GDP + Phosphate + Diphosphate  (cell)

368. adenylyl-sulfate kinase, EC 2.7.1.25
   Adenosine 5'-phosphosulfate + ATP ⇌ ADP + 3'-Phosphoadenylyl sulfate  (cell)

369. phosphoadenylyl-sulfate reductase (thioredoxin), EC 1.8.4.8
   3'-Phosphoadenylyl sulfate + Reduced thioredoxin ⇌ Adenosine 3',5'-bisphosphate + Sulfite + Oxidized thioredoxin  (cell)

370. 3',5'-bisphosphate nucleotidase, EC 3.1.3.7
   Adenosine 3',5'-bisphosphate ⇌ AMP + Phosphate  (cell)

371. thioredoxin reductase (NADPH), EC 1.8.1.9
   NADPH + Oxidized thioredoxin ⇌ NADP+ + Reduced thioredoxin  (cell)

372. sulfite reductase (NADPH2), EC 1.8.2.2
   3 NADPH + Sulfite ⇌ Hydrogen sulfide + 3 NADP+  (cell)

373. xylose isomerase, EC 5.3.1.5
   D-Glucose ⇌ D-Fructose  (cell)

374. ATP synthase (four protons for one ATP) (periplasm), EC 3.6.3.14
   ADP + Phosphate ⇌ ATP  (cell)

375. cytochrome oxidase bd (ubiquinol-8: 2 protons) (periplasm)
   0.5 O2 + Ubiquinol-8 ⇌ Ubiquinone-8  (cell)

376. NAD(P) transhydrogenase (periplasm), EC 1.6.1.1
   NADH + NADP+ ⇌ NAD+ + NADPH  (cell)